(Z)-2-Methylperoxyaminoacrylate (cpd21483) in ModelSEED biochemistry

formula C4H7NO3, charge 0, mass 117.0; SMILES C/C(=C/N)C(=O)OO; InChIKey DYYSAMFOJRGAMQ-IHWYPQMZSA-N

Synonyms: (Z)-2-methyl-peroxyaminoacrylate

KEGG C20250; MetaCyc CPD-13930

Formed in:
- H2O + (Z)-2-Methylureidoacrylate peracid <=> H+ + Carbamate + (Z)-2-Methylperoxyaminoacrylate (rxn16796, EC 3.5.1.-, 3.5.1.110)
- H2O + H+ + (Z)-2-Methylureidoacrylate peracid => CO2 + NH3 + (Z)-2-Methylperoxyaminoacrylate (rxn16797, EC 3.5.1.10, 3.5.1.110)